iCstr1115FB23 (BioModels MODEL2304270002): Pyrimidine metabolism
Organism: Corynebacterium striatum
40 reactions and 32 genes.

- 2 ATP + L-Glutamine + H2O + Bicarbonate -> 2 ADP + Carbamoyl phosphate + L-Glutamate + 2 H+ + Phosphate in the default. Carbamoyl-phosphate synthase (glutamine-hydrolysing) (EC 6.3.5.5), encoded by carB and carA.
- L-Aspartate + Carbamoyl phosphate -> N-Carbamoyl-L-aspartate + H+ + Phosphate in the default. Aspartate carbamoyltransferase (EC 2.1.3.2), encoded by I6I72_RS00845.
- (S)-Dihydroorotate + H2O <-> N-Carbamoyl-L-aspartate + H+ in the default. Dihydroorotase (EC 3.5.2.3), encoded by I6I72_RS00840.
- ATP + CMP <-> ADP + CDP in the default. Cytidylate kinase (CMP) (EC 2.7.4.14, 2.7.4.25), encoded by panC or cmk.
- ATP + CDP <-> ADP + CTP in the default. Nucleoside-diphosphate kinase (ATP:CDP) (EC 2.7.4.6), encoded by ndk.
- CTP + H2O -> CDP + H+ + Phosphate in the default. Nucleoside-triphosphatase (CTP) (EC 3.6.1.15, 3.6.1.5), encoded by rph or rsgA.
- CDP + Reduced thioredoxin -> DCDP + H2O + Oxidized thioredoxin in the default. Ribonucleoside-diphosphate reductase (CDP) (EC 1.17.4.1), encoded by trxA or trxA or nrdI or nrdI or (nrdE and nrdF) or (nrdE and nrdF).
- ATP + DCMP <-> ADP + DCDP in the default. Cytidylate kinase (dCMP) (EC 2.7.4.13, 2.7.4.14, 2.7.4.25), encoded by cmk.
- ATP + DCDP <-> ADP + DCTP in the default. Nucleoside-diphosphate kinase (ATP:dCDP) (EC 2.7.4.6), encoded by ndk.
- DCTP + H2O + H+ -> DUTP + Ammonium in the default. DCTP deaminase (EC 3.5.4.13), encoded by dcd.
- DUTP + H2O -> DUMP + H+ + Diphosphate in the default. DUTP diphosphatase (EC 3.6.1.-, 3.6.1.23, 3.6.1.9), encoded by dut or I6I72_RS02270.
- DUMP + H2O -> Deoxyuridine + Phosphate in the default. 5'-nucleotidase (dUMP) (EC 3.1.3.5, 3.1.3.89), encoded by I6I72_RS07115.
- DUMP + 5,10-Methylenetetrahydrofolate -> 7,8-Dihydrofolate + DTMP in the default. Thymidylate synthase (EC 2.1.1.45), encoded by I6I72_RS02930.
- ATP + DTMP <-> ADP + DTDP in the default. DTMP kinase (EC 2.7.4.12, 2.7.4.13, 2.7.4.9), encoded by I6I72_RS03430.
- ATP + DTDP <-> ADP + DTTP in the default. Nucleoside-diphosphate kinase (ATP:dTDP) (EC 2.7.4.6), encoded by ndk.
- DTTP + H2O -> DTMP + H+ + Diphosphate in the default. Nucleoside triphosphate pyrophosphorylase (dttp) (EC 3.6.1.19, 3.6.1.9), encoded by I6I72_RS02270 or I6I72_RS04000.
- DTMP + H2O -> Phosphate + Thymidine in the default. 5'-nucleotidase (dTMP) (EC 3.1.3.35, 3.1.3.5, 3.1.3.89), encoded by I6I72_RS07115.
- ATP + Thymidine -> ADP + DTMP + H+ in the default. Thymidine kinase (ATP:thymidine) (EC 2.7.1.145, 2.7.1.21), no gene assigned.
- Phosphate + Thymidine <-> 2-Deoxy-D-ribose 1-phosphate + Thymine in the default. Thymidine phosphorylase (EC 2.4.2.2, 2.4.2.4), no gene assigned.
- DUMP + H+ + 5,10-Methylenetetrahydrofolate + NADPH -> DTMP + NADP+ + 5,6,7,8-Tetrahydrofolate in the default. Thymidylate synthase (FAD dependent) (EC 2.1.1.148), encoded by thyX.
- ATP + DUDP <-> ADP + DUTP in the default. Nucleoside-diphosphate kinase (ATP:dUDP) (EC 2.7.4.6), encoded by ndk.
- DCTP + H2O -> DCMP + H+ + Diphosphate in the default. Nucleoside triphosphate pyrophosphorylase (dctp) (EC 3.6.1.12, 3.6.1.65, 3.6.1.9), encoded by I6I72_RS00935 or I6I72_RS02270.
- CTP + H2O -> CMP + H+ + Diphosphate in the default. Nucleoside triphosphate pyrophosphorylase (ctp) (EC 3.6.1.65, 3.6.1.8, 3.6.1.9), encoded by I6I72_RS00935 or I6I72_RS02270.
- CTP + Reduced thioredoxin -> DCTP + H2O + Oxidized thioredoxin in the default. Ribonucleoside triphosphate reductase  CTP (EC 1.17.4.2), encoded by nrdI or I6I72_RS04915.
- 5-Methylcytosine + H2O + H+ -> Ammonium + Thymine in the default. 5-Methylcytosine aminohydrolase (EC 3.5.4.1), encoded by I6I72_RS06385.
- ATP + UDP <-> ADP + UTP in the default. Nucleoside-diphosphate kinase (ATP:UDP) (EC 2.7.4.6), encoded by ndk.
- ATP + Ammonium + UTP -> ADP + CTP + 2 H+ + Phosphate in the default. CTP synthase  NH3 (EC 6.3.4.2), encoded by I6I72_RS11325.
- ATP + L-Glutamine + H2O + UTP -> ADP + CTP + L-Glutamate + 2 H+ + Phosphate in the default. CTP synthase (glutamine) (EC 6.3.4.2), encoded by I6I72_RS11325.
- H2O + UTP -> H+ + Diphosphate + UMP in the default. Nucleoside triphosphate pyrophosphorylase (utp) (EC 3.6.1.8, 3.6.1.9), encoded by I6I72_RS02270 or I6I72_RS04000.
- H2O + UMP -> Phosphate + Uridine in the default. 5'-nucleotidase (UMP) (EC 3.1.3.5), encoded by I6I72_RS07115 or I6I72_RS11180.
- H2O + Uridine -> D-Ribose + Uracil in the default. Uridine hydrolase (EC 3.2.2.3), encoded by uriH.
- 5-Phospho-alpha-D-ribose 1-diphosphate + Uracil -> Diphosphate + UMP in the default. Uracil phosphoribosyltransferase (EC 2.4.2.9), encoded by pyrR or upp.
- ATP + UMP <-> ADP + UDP in the default. UMP kinase (EC 2.7.4.14, 2.7.4.22, 2.7.4.4), encoded by panC or (pyrH and cmk).
- Reduced thioredoxin + UTP -> DUTP + H2O + Oxidized thioredoxin in the default. Ribonucleoside triphosphate reductase  UTP (EC 1.17.4.2), encoded by nrdI or I6I72_RS04915.
- CMP + H2O -> Cytidine + Phosphate in the default. 5'-nucleotidase (CMP) (EC 3.1.3.5, 3.1.3.91), encoded by I6I72_RS11180.
- Cytidine + H2O -> Cytosine + D-Ribose in the default. Cytidine hydrolase (EC 3.2.2.3, 3.2.2.8), encoded by uriH.
- Cytosine + H2O + H+ -> Ammonium + Uracil in the default. Cytosine deaminase (EC 3.5.4.1), encoded by I6I72_RS06385.
- H+ + Orotidine 5'-phosphate -> CO2 + UMP in the default. Orotidine-5'-phosphate decarboxylase (EC 4.1.1.23), encoded by pyrF.
- Orotidine 5'-phosphate + Diphosphate <-> Orotate + 5-Phospho-alpha-D-ribose 1-diphosphate in the default. Orotate phosphoribosyltransferase (EC 2.4.2.10), encoded by pyrE.
- Reduced thioredoxin + UDP -> DUDP + H2O + Oxidized thioredoxin in the default. Ribonucleoside-diphosphate reductase (UDP) (EC 1.17.4.1), encoded by trxA or trxA or nrdI or nrdF or nrdI or (nrdE and nrdF) or (nrdE and nrdF).

Genes: I6I72_RS00845, carB, carA, I6I72_RS06385, I6I72_RS11325, uriH, panC, cmk, dcd, I6I72_RS00840, I6I72_RS03430, dut, I6I72_RS02270, ndk, I6I72_RS07115, I6I72_RS11180, rph, rsgA, I6I72_RS00935, I6I72_RS04000, pyrF, pyrE, trxA, nrdI, nrdE, nrdF, I6I72_RS04915, I6I72_RS02930, thyX, pyrH, pyrR, upp